MNXR202341: reaction in the MetaNetX namespace

Reaction: (10S)-hydroxy-(6Z,12Z,15Z)-octadecatrienoate (MNXM1378809) = (6Z,9Z,12Z,15Z)-octadecatetraenoate (MNXM5608) + H2O (WATER)
Mass and charge balanced.
Compounds:
- (10S)-hydroxy-(6Z,12Z,15Z)-octadecatrienoate (MNXM1378809; chebi:194449), C18H29O3, charge -1, SMILES CC/C=C\C/C=C\C[C@@H](O)CC/C=C\CCCCC(=O)[O-]
- (6Z,9Z,12Z,15Z)-octadecatetraenoate (MNXM5608; chebi:77222), C18H27O2, charge -1, SMILES CC/C=C\C/C=C\C/C=C\C/C=C\CCCCC(=O)[O-]
- H2O (WATER; mnx:WATER), H2O, charge 0, SMILES [H]O[H]

The same reaction in each source database:
- Rhea 75779: (6Z,9Z,12Z,15Z)-octadecatetraenoate + H2O = (10S)-hydroxy-(6Z,12Z,15Z)-octadecatrienoate
